yhjD
Escherichia coli K-12 MG1655, RegulonDB 14.5

Location: 3673362-3674375, forward strand
Promoter sequences: the transcription start is the capital letter

Genes in order:
1. yhjD (b3522): putative transporter YhjD

Transcription units:
- yhjD; repressed by Nac. Weak evidence, PMID 31964733.
